Organism: Homo sapiens

Ligands in cell-cell communication lists:
(-)-Morphine: listed by MetaLinksDB; metabolite binding; score 382
2-Arachidonyl Glycerol ether: listed by MetaLinksDB; metabolite binding; score 263; score 205
ADCYAP1 (Pituitary adenylate cyclase-activating polypeptide): listed by NicheNet v1; predicted
ADM (Pro-adrenomedullin): listed by NicheNet v1; predicted
ADM2 (Protein ADM2): listed by NicheNet v1; predicted
AVP (Vasopressin-neurophysin 2-copeptin): listed by NicheNet v1; predicted
Acetaldehyde: listed by MetaLinksDB; metabolite binding; score 322
Adenosine: listed by MetaLinksDB; metabolite binding; score 237
Alfentanil: listed by MetaLinksDB; metabolite binding; score 273
Amitriptyline: listed by MetaLinksDB; metabolite binding; score 286
Amoxapine: listed by MetaLinksDB; metabolite binding; score 214
Amphetamine: listed by MetaLinksDB; metabolite binding; score 275
Anandamide: listed by MetaLinksDB; metabolite binding; score 211
CALCA (Calcitonin gene-related peptide 1): listed by NicheNet v1; predicted
CALCB (Calcitonin gene-related peptide 2): listed by NicheNet v1; predicted
CGA (Glycoprotein hormones alpha chain): listed by NicheNet v1; predicted
CRH (Corticotropin-releasing hormone): listed by NicheNet v1; predicted
Carvedilol: listed by MetaLinksDB; metabolite binding; score 274
Chlorpromazine: listed by MetaLinksDB; metabolite binding; score 267
Ciprofloxacin: listed by MetaLinksDB; metabolite binding; score 282
Clenbuterol: listed by MetaLinksDB; metabolite binding; score 276
Cyclohexylamine: listed by MetaLinksDB; metabolite binding; score 307
D-Mannose: listed by MetaLinksDB; metabolite binding; score 322
Desipramine: listed by MetaLinksDB; metabolite binding; score 280
Dopamine: listed by MetaLinksDB; metabolite binding; score 274
FSHB (Follitropin subunit beta): listed by NicheNet v1; predicted
GCG (Pro-glucagon): listed by NicheNet v1; predicted
GHRH (Somatoliberin): listed by NicheNet v1; predicted
GIP (Gastric inhibitory polypeptide): listed by NicheNet v1; predicted
Glycine: listed by MetaLinksDB; metabolite binding; score 283
Histamine: listed by MetaLinksDB; metabolite binding; score 374; metabolite activation
IAPP (Islet amyloid polypeptide): listed by NicheNet v1; predicted
INSL3 (Insulin-like 3): listed by NicheNet v1; predicted
LHB (Lutropin subunit beta): listed by NicheNet v1; predicted
Norepinephrine: listed by MetaLinksDB; metabolite binding; score 249
Nortriptyline: listed by MetaLinksDB; metabolite binding; score 286
Oxymetazoline: listed by MetaLinksDB; metabolite binding; score 270
PA(16:0/16:0): listed by MetaLinksDB; metabolite binding; score 322
PE(16:0/16:0): listed by MetaLinksDB; metabolite binding; score 322
POMC (Pro-opiomelanocortin): listed by NicheNet v1; predicted
PTH (Parathyroid hormone): listed by NicheNet v1; predicted
PTHLH (Parathyroid hormone-related protein): listed by NicheNet v1; predicted
Palmitic acid: listed by MetaLinksDB; metabolite binding; score 467; metabolite activation
Polyoxyethylene 40 monostearate: listed by MetaLinksDB; metabolite binding; score 287
Prazosin: listed by MetaLinksDB; metabolite binding; score 366
Prostaglandin E1: listed by MetaLinksDB; metabolite binding; score 271
Prostaglandin E2: listed by MetaLinksDB; metabolite binding; score 309
RLN1 (Prorelaxin H1): listed by NicheNet v1; predicted
RLN2 (Prorelaxin H2): listed by NicheNet v1; predicted
RLN3 (Relaxin-3): listed by NicheNet v1; predicted
Retinal: listed by MetaLinksDB; metabolite binding; score 322
SCT (Secretin): listed by NicheNet v1; predicted
Serotonin: listed by MetaLinksDB; metabolite binding; score 310
TSHB (Thyrotropin subunit beta): listed by NicheNet v1; predicted
Tamsulosin: listed by MetaLinksDB; metabolite binding; score 325
Thioproperazine: listed by MetaLinksDB; metabolite binding; score 275
Thymidine: listed by MetaLinksDB; metabolite binding; score 205
Trazodone: listed by MetaLinksDB; metabolite binding; score 209
Trehalose: listed by MetaLinksDB; metabolite binding; score 322
VIP (VIP peptides): listed by NicheNet v1; predicted
Valsartan: listed by MetaLinksDB; metabolite binding; score 417; metabolite activation
beta-Ionone: listed by MetaLinksDB; metabolite binding; score 322

Receptor: GPR176
Protein name: G protein-coupled receptor 176